Cell type: Meristem, shoot apex
Species: Zea_mays
Database: GreenCells
Tissue: shoot apex

Published markers (3):
- Zm00001d033316:  -; https://doi.org/10.1073%2Fpnas.2018788117
- Zm00001d033859:  -; https://doi.org/10.1073%2Fpnas.2018788117
- Zm00001d040611:  -; https://doi.org/10.1073%2Fpnas.2018788117
